Amylene hydrate (NF)
KEGG drug D02931

Properties:
- Formula: C5H12O
- Exact mass: 88.0888
- Mol weight: 88.15

Efficacy:
- Pharmaceutic aid (solvent)

Comment:
- Same as: C21401

Cross-references:
- CAS: 75-85-4
- PubChem: 17397088
- LigandBox: D02931
- NIKKAJI: J4.164E
